Organism: Homo sapiens

Regulation collected from pathway and interaction resources:
- E2F1 (Transcription factor E2F1) activates [this gene product] [ACSN, SPIKE; PMID 15706352, 15731768, 18319725]
- E2F2 (Transcription factor E2F2) activates [this gene product] [ACSN, SPIKE; PMID 15731768, 18319725]
- E2F3 (Transcription factor E2F3) activates [this gene product] [ACSN, SPIKE; PMID 15731768, 18319725]
- Signalling regulators without a cited paper, each activates [this gene product]: A1BG, EPHA2 [Cui2007, Wang]
- Signalling regulators without a cited paper, each inhibits [this gene product]: PIK3CB [Cui2007, Wang]
- E2F1 (Transcription factor E2F1) induces transcription of [this gene product] [ExTRI, NTNU.Curated, PAZAR, TFactS, TRRUST, DoRothEA confidence A; PMID 15706352, 15731768, 21479363]
- E2F2 (Transcription factor E2F2) induces transcription of [this gene product] [ExTRI, NTNU.Curated, TFactS, DoRothEA confidence D; PMID 15731768]
- hsa-miR-29a-3p targets the mRNA of [this gene product] [miRTarBase; PMID 19079265]
- hsa-miR-29b targets the mRNA of [this gene product] [miRTarBase; PMID 19079265]
- hsa-miR-29c targets the mRNA of [this gene product] [miRTarBase; PMID 19079265]
- Binding partners, no direction known: APC [SPIKE; PMID 20936779]; CDC5L [HuRI, IntAct, SPIKE; PMID 17043677, 31413325, 32296183, 17145710]; PLEKHA5 [SPIKE; PMID 20936779]; PPP1CA [HINT, HPRD, HuRI, IntAct, Lit-BM-17, SPIKE; PMID 21998301, 22321011, 23088536, 24366813, 28330616, 33961781, 15231748, 32296183, 26186194]; PPP1CB [HINT, LMPID; PMID 24366813, 27880917, 28330616, 33961781, 23088536]; PPP1CC [HINT, Lit-BM-17; PMID 21382349, 21998301, 23080069, 24366813, 28330616, 33961781, 26186194]; RASSF8 [HINT, HuRI, IntAct; PMID 24366813, 33961781, 32296183]; TP63 [HPRD, SPIKE; PMID 14729977]; TP73 [HPRD, SPIKE; PMID 14729977]

Intercellular roles and location: intracellular

Target: PPP1R13B
Identifier: Q96KQ4
Protein name: Apoptosis-stimulating of p53 protein 1